Mithramycin DK (cpd19974) in ModelSEED biochemistry

formula C52H74O24, charge 0, mass 1082.0; SMILES CO[C@H](C(=O)[C@@H](O)C(C)=O)[C@@H]1Cc2cc3cc(O[C@H]4C[C@@H](O[C@H]5C[C@@H](O)[C@H](O)[C@@H](C)O5)[C@H](O)[C@@H](C)O4)c(C)c(O)c3c(O)c2C(=O)[C@H]1O[C@H]1C[C@@H](O[C@H]2C[C@@H](O[C@H]3C[C@](C)(O)[C@H](O)[C@@H](C)O3)[C@@H](O)[C@@H](C)O2)[C@H](O)[C@@H](C)O1; InChIKey GXBYLUZTDNFHPE-HBTOKZPTSA-N

Synonyms: 4'-keto-mithramycin

KEGG C18711; MetaCyc CPD-14355

Formed in:
- NADPH + O2 + 2 H+ + Premithramycin B => NADP + CO2 + Mithramycin DK (rxn16194, EC 1.14.13.-)
- Plicamycin => 2 H+ + Mithramycin DK (rxn16195)
- H2O [inside] + ATP [inside] + Mithramycin DK [inside] => ADP [inside] + Phosphate [inside] + H+ [inside] + Mithramycin DK [outside] (rxn18843, EC 3.6.3.44)
- H2O + premithramycin B lactone => CO2 + Mithramycin DK (rxn23633)
- NADP + Plicamycin <=> NADPH + H+ + Mithramycin DK (rxn23634, EC 1.1.1.-)